SynGO synapse annotation of Rab3c
Organism: Rattus norvegicus
Type: Gene Ontology causal activity model
Rationale: Rab3C specific antibody was used to probe highly purified synaptic vesicles obtained by subcellular fractionation and CPG chromatography, revealing the enrichment of Rab3C on these vesicles. 19/01/2017 Pim The *anchored" element in the annotation comes from figure 4 where dissociation from the SV is shown (is not integral) and the known lipid anchor of Rab proteins (including Rab3C). Uniprot: Lipidation: S-geranylgeranyl cysteine. Experimental description: Figure legend " Synaptosomes were prepared from rat cerebral cortex by differential centrifugation and subsequently lysed by osmotic shock."
Gene products: Rab3c

Annotated activities:
1. activity of Rab3c [PMID 8157621]
   occurs in: synaptic vesicle membrane (part of cerebral cortex) [PMID 8157621]